Operon: ftsW to pycA operon
Species: Bacillus subtilis 168
Database: SubtiWiki

Genes in order:
1. ftsW (BSU_14850): SEDS family peptidoglycan glycosyltransferase
2. pycA (BSU_14860): pyruvate carboxylase

Sigma factor: sigA
Positive regulation: stringent response
Repressed by: tnrA
Activated by: yofA
